Organism: Homo sapiens

Regulation collected from pathway and interaction resources:
1. HNF4A (Hepatocyte nuclear factor 4-alpha) acts on [this gene product] [SPIKE; PMID 15583007, 7984419]
2. HNF4G (Hepatocyte nuclear factor 4-gamma) acts on [this gene product] [SPIKE; PMID 12105231, 15928313]
3. HNF4A (Hepatocyte nuclear factor 4-alpha) induces transcription of [this gene product] [ARACNe-GTEx, DoRothEA-A, ENCODE-proximal, ExTRI, HOCOMOCO, JASPAR, ORegAnno, PAZAR, DoRothEA confidence A; PMID 15583007, 15928313, 16338932, 17556588, 7984419, 8257717, 9366246]
4. ESRRA (Steroid hormone receptor ERR1) induces transcription of [this gene product] [ExTRI, NTNU.Curated; PMID 15466464, 20889132]
5. HNF4G (Hepatocyte nuclear factor 4-gamma) induces transcription of [this gene product] [DoRothEA-A, ENCODE-proximal, HOCOMOCO, JASPAR, TFe, DoRothEA confidence A; PMID 12105231]
6. PPARA (Peroxisome proliferator-activated receptor alpha) induces transcription of [this gene product] [DoRothEA-A, ExTRI, HTRI, HTRIdb, NTNU.Curated, PAZAR, TFe, TRRUST, DoRothEA confidence A; PMID 19433068]
7. PPARG (Peroxisome proliferator-activated receptor gamma) induces transcription of [this gene product] [ExTRI, NTNU.Curated; PMID 18809223]
8. RXRA (Retinoic acid receptor RXR-alpha) induces transcription of [this gene product] [HTRI, HTRIdb, DoRothEA confidence D; PMID 19433068]
9. Binding partners, no direction known: [this gene product] [DIP, HINT, HPRD, IntAct; PMID 22579246, 15311933]

Intercellular roles and location: extracellular, intracellular, ligand, secreted

Target: APOA4
Identifier: P06727
Protein name: Apolipoprotein A-IV